Hydroxyl Radical
organism not stated, Comparative Toxicogenomics Database, MeSH D017665

Interactions in context:
- CAT protein promotes the reaction [[Potassium Dichromate co-treated with Thioctic Acid] results in increased abundance of [Hydroxyl Radical co-treated with Chromium]] (PMID 9028868)

Effects on cell and tissue processes:
- [balsalazide results in increased cellular oxidant detoxification] which results in decreased abundance of Hydroxyl Radical (PMID 9825118)
- [Mesalamine results in increased cellular oxidant detoxification] which results in decreased abundance of Hydroxyl Radical (PMID 9825118)
- [Sulfasalazine results in increased cellular oxidant detoxification] which results in decreased abundance of Hydroxyl Radical (PMID 9825118)
- Hydroxyl Radical results in increased membrane lipid catabolic process (PMID 8829564)
- Propofol inhibits the reaction [Hydroxyl Radical results in increased membrane lipid catabolic process] (PMID 8829564)
- Vitamin E inhibits the reaction [Hydroxyl Radical results in increased membrane lipid catabolic process] (PMID 8829564)
- [[Aclarubicin binds to Iron] which results in increased positive regulation of reactive oxygen species biosynthetic process] which results in increased abundance of Hydroxyl Radical (PMID 25920575)
- [doxorubicin-iron complex results in increased positive regulation of reactive oxygen species biosynthetic process] which results in increased abundance of Hydroxyl Radical (PMID 25920575)
- [[Epirubicin binds to Iron] which results in increased positive regulation of reactive oxygen species biosynthetic process] which results in increased abundance of Hydroxyl Radical (PMID 25920575)
- [[Idarubicin binds to Iron] which results in increased positive regulation of reactive oxygen species biosynthetic process] which results in increased abundance of Hydroxyl Radical (PMID 25920575)
- [[pirarubicin binds to Iron] which results in increased positive regulation of reactive oxygen species biosynthetic process] which results in increased abundance of Hydroxyl Radical (PMID 25920575)
